Protein: Jund (JunD proto-oncogene, AP-1 transcription factor subunit)
Species: Rattus norvegicus
Database: PhosphoSitePlus regulatory sites
Protein type: Motility/polarity/chemotaxis; Transcription factor
UniProt: P52909

Modified sites with a known effect (1):
- S100 phosphorylation: LGLLKLAsPELERLI | domain Jun | process: transcription, induced | PMID 11719525; 17133482
